C8y-C8y:O1a+*-*+X:N5x+N5x-N5x+N5x
KEGG reaction class RC01420 (atom-type changes at the reaction centre, the different atoms and the matched atoms)

Substrate-product pairs
* Atrazine / Hydroxyatrazine
* Deisopropylatrazine / Deisopropylhydroxyatrazine
* Ammelide / 2-Chloro-4-hydroxy-6-amino-1,3,5-triazine

Reactions
* Atrazine + H2O <=> Hydroxyatrazine + Hydrochloric acid (R05558)
* Deisopropylatrazine + H2O <=> Deisopropylhydroxyatrazine + Hydrochloric acid (R05572)
* 2-Chloro-4-hydroxy-6-amino-1,3,5-triazine + H2O <=> Ammelide + Hydrochloric acid (R06966)

Pathways
* Atrazine degradation (rn00791)
* Metabolic pathways (rn01100)
* Microbial metabolism in diverse environments (rn01120)

Orthologs
* hydroxydechloroatrazine ethylaminohydrolase [EC:3.5.4.43] (K03382)
* atrazine chlorohydrolase [EC:3.8.1.8] (K05394)
